Organism: Homo sapiens

Complexes listed under this subunit:
- [this subunit] x2 [PDB; PDB:6f58, PDB:8fmu, PDB:6f59]

Subunit: TBXT